Curated chemical-gene interactions, Comparative Toxicogenomics Database (part 9 of 12)
Organism: Homo sapiens

- [INS protein co-treated with Dexamethasone co-treated with 1-Methyl-3-isobutylxanthine co-treated with Indomethacin co-treated with the compound] results in increased expression of MED7 mRNA (PMID 28628672)
- [INS protein co-treated with Dexamethasone co-treated with 1-Methyl-3-isobutylxanthine co-treated with Indomethacin co-treated with the compound] results in increased expression of MGST2 mRNA (PMID 28628672)
- [INS protein co-treated with Dexamethasone co-treated with 1-Methyl-3-isobutylxanthine co-treated with Indomethacin co-treated with the compound] results in increased expression of MIF4GD mRNA (PMID 28628672)
- [INS protein co-treated with Dexamethasone co-treated with 1-Methyl-3-isobutylxanthine co-treated with Indomethacin co-treated with the compound] results in increased expression of MINDY3 mRNA (PMID 28628672)
- [INS protein co-treated with Dexamethasone co-treated with 1-Methyl-3-isobutylxanthine co-treated with Indomethacin co-treated with the compound] results in increased expression of MLF1 mRNA (PMID 28628672)
- [INS protein co-treated with Dexamethasone co-treated with 1-Methyl-3-isobutylxanthine co-treated with Indomethacin co-treated with the compound] results in increased expression of MOSPD1 mRNA (PMID 28628672)
- [INS protein co-treated with Dexamethasone co-treated with 1-Methyl-3-isobutylxanthine co-treated with Indomethacin co-treated with the compound] results in increased expression of MRPL33 mRNA (PMID 28628672)
- [INS protein co-treated with Dexamethasone co-treated with 1-Methyl-3-isobutylxanthine co-treated with Indomethacin co-treated with the compound] results in increased expression of MRPS22 mRNA (PMID 28628672)
- [INS protein co-treated with Dexamethasone co-treated with 1-Methyl-3-isobutylxanthine co-treated with Indomethacin co-treated with the compound] results in increased expression of MSRB2 mRNA (PMID 28628672)
- [INS protein co-treated with Dexamethasone co-treated with 1-Methyl-3-isobutylxanthine co-treated with Indomethacin co-treated with the compound] results in increased expression of MTARC2 mRNA (PMID 28628672)
- [INS protein co-treated with Dexamethasone co-treated with 1-Methyl-3-isobutylxanthine co-treated with Indomethacin co-treated with the compound] results in increased expression of MTSS2 mRNA (PMID 28628672)
- [INS protein co-treated with Dexamethasone co-treated with 1-Methyl-3-isobutylxanthine co-treated with Indomethacin co-treated with the compound] results in increased expression of MTURN mRNA (PMID 28628672)
- [INS protein co-treated with Dexamethasone co-treated with 1-Methyl-3-isobutylxanthine co-treated with Indomethacin co-treated with the compound] results in increased expression of MYBL1 mRNA (PMID 28628672)
- [INS protein co-treated with Dexamethasone co-treated with 1-Methyl-3-isobutylxanthine co-treated with Indomethacin co-treated with the compound] results in increased expression of MYL5 mRNA (PMID 28628672)
- [INS protein co-treated with Dexamethasone co-treated with 1-Methyl-3-isobutylxanthine co-treated with Indomethacin co-treated with the compound] results in increased expression of NAP1L3 mRNA (PMID 28628672)
- [INS protein co-treated with Dexamethasone co-treated with 1-Methyl-3-isobutylxanthine co-treated with Indomethacin co-treated with the compound] results in increased expression of NAP1L4 mRNA (PMID 28628672)
- [INS protein co-treated with Dexamethasone co-treated with 1-Methyl-3-isobutylxanthine co-treated with Indomethacin co-treated with the compound] results in increased expression of NAP1L5 mRNA (PMID 28628672)
- [INS protein co-treated with Dexamethasone co-treated with 1-Methyl-3-isobutylxanthine co-treated with Indomethacin co-treated with the compound] results in increased expression of ND6 mRNA (PMID 28628672)
- [INS protein co-treated with Dexamethasone co-treated with 1-Methyl-3-isobutylxanthine co-treated with Indomethacin co-treated with the compound] results in increased expression of NDFIP1 mRNA (PMID 28628672)
- [INS protein co-treated with Dexamethasone co-treated with 1-Methyl-3-isobutylxanthine co-treated with Indomethacin co-treated with the compound] results in increased expression of NDRG1 mRNA (PMID 28628672)
- [INS protein co-treated with Dexamethasone co-treated with 1-Methyl-3-isobutylxanthine co-treated with Indomethacin co-treated with the compound] results in increased expression of NDUFB2 mRNA (PMID 28628672)
- [INS protein co-treated with Dexamethasone co-treated with 1-Methyl-3-isobutylxanthine co-treated with Indomethacin co-treated with the compound] results in increased expression of NEU1 mRNA (PMID 28628672)
- [INS protein co-treated with Dexamethasone co-treated with 1-Methyl-3-isobutylxanthine co-treated with Indomethacin co-treated with the compound] results in increased expression of NHLRC3 mRNA (PMID 28628672)
- [INS protein co-treated with Dexamethasone co-treated with 1-Methyl-3-isobutylxanthine co-treated with Indomethacin co-treated with the compound] results in increased expression of NIBAN1 mRNA (PMID 28628672)
- [INS protein co-treated with Dexamethasone co-treated with 1-Methyl-3-isobutylxanthine co-treated with Indomethacin co-treated with the compound] results in increased expression of NIN mRNA (PMID 28628672)
- [INS protein co-treated with Dexamethasone co-treated with 1-Methyl-3-isobutylxanthine co-treated with Indomethacin co-treated with the compound] results in increased expression of NPEPPS mRNA (PMID 28628672)
- [INS protein co-treated with Dexamethasone co-treated with 1-Methyl-3-isobutylxanthine co-treated with Indomethacin co-treated with the compound] results in increased expression of NSMCE1 mRNA (PMID 28628672)
- [INS protein co-treated with Dexamethasone co-treated with 1-Methyl-3-isobutylxanthine co-treated with Indomethacin co-treated with the compound] results in increased expression of NUDT14 mRNA (PMID 28628672)
- [INS protein co-treated with Dexamethasone co-treated with 1-Methyl-3-isobutylxanthine co-treated with Indomethacin co-treated with the compound] results in increased expression of NUDT1 mRNA (PMID 28628672)
- [INS protein co-treated with Dexamethasone co-treated with 1-Methyl-3-isobutylxanthine co-treated with Indomethacin co-treated with the compound] results in increased expression of NUDT4 mRNA (PMID 28628672)
- [INS protein co-treated with Dexamethasone co-treated with 1-Methyl-3-isobutylxanthine co-treated with Indomethacin co-treated with the compound] results in increased expression of NUP155 mRNA (PMID 28628672)
- [INS protein co-treated with Dexamethasone co-treated with 1-Methyl-3-isobutylxanthine co-treated with Indomethacin co-treated with the compound] results in increased expression of NUP37 mRNA (PMID 28628672)
- [INS protein co-treated with Dexamethasone co-treated with 1-Methyl-3-isobutylxanthine co-treated with Indomethacin co-treated with the compound] results in increased expression of OR7E13P mRNA (PMID 28628672)
- [INS protein co-treated with Dexamethasone co-treated with 1-Methyl-3-isobutylxanthine co-treated with Indomethacin co-treated with the compound] results in increased expression of OSBPL8 mRNA (PMID 28628672)
- [INS protein co-treated with Dexamethasone co-treated with 1-Methyl-3-isobutylxanthine co-treated with Indomethacin co-treated with the compound] results in increased expression of PATL1 mRNA (PMID 28628672)
- [INS protein co-treated with Dexamethasone co-treated with 1-Methyl-3-isobutylxanthine co-treated with Indomethacin co-treated with the compound] results in increased expression of PBX3 mRNA (PMID 28628672)
- [INS protein co-treated with Dexamethasone co-treated with 1-Methyl-3-isobutylxanthine co-treated with Indomethacin co-treated with the compound] results in increased expression of PCDHA11 mRNA (PMID 28628672)
- [INS protein co-treated with Dexamethasone co-treated with 1-Methyl-3-isobutylxanthine co-treated with Indomethacin co-treated with the compound] results in increased expression of PDGFA mRNA (PMID 28628672)
- [INS protein co-treated with Dexamethasone co-treated with 1-Methyl-3-isobutylxanthine co-treated with Indomethacin co-treated with the compound] results in increased expression of PDIA4 mRNA (PMID 28628672)
- [INS protein co-treated with Dexamethasone co-treated with 1-Methyl-3-isobutylxanthine co-treated with Indomethacin co-treated with the compound] results in increased expression of PDLIM1 mRNA (PMID 28628672)
- [INS protein co-treated with Dexamethasone co-treated with 1-Methyl-3-isobutylxanthine co-treated with Indomethacin co-treated with the compound] results in increased expression of PDPN mRNA (PMID 28628672)
- [INS protein co-treated with Dexamethasone co-treated with 1-Methyl-3-isobutylxanthine co-treated with Indomethacin co-treated with the compound] results in increased expression of PER2 mRNA (PMID 28628672)
- [INS protein co-treated with Dexamethasone co-treated with 1-Methyl-3-isobutylxanthine co-treated with Indomethacin co-treated with the compound] results in increased expression of PFDN4 mRNA (PMID 28628672)
- [INS protein co-treated with Dexamethasone co-treated with 1-Methyl-3-isobutylxanthine co-treated with Indomethacin co-treated with the compound] results in increased expression of PGGT1B mRNA (PMID 28628672)
- [INS protein co-treated with Dexamethasone co-treated with 1-Methyl-3-isobutylxanthine co-treated with Indomethacin co-treated with the compound] results in increased expression of PHF5A mRNA (PMID 28628672)
- [INS protein co-treated with Dexamethasone co-treated with 1-Methyl-3-isobutylxanthine co-treated with Indomethacin co-treated with the compound] results in increased expression of PIK3C3 mRNA (PMID 28628672)
- [INS protein co-treated with Dexamethasone co-treated with 1-Methyl-3-isobutylxanthine co-treated with Indomethacin co-treated with the compound] results in increased expression of PLBD2 mRNA (PMID 28628672)
- [INS protein co-treated with Dexamethasone co-treated with 1-Methyl-3-isobutylxanthine co-treated with Indomethacin co-treated with the compound] results in increased expression of PLEK2 mRNA (PMID 28628672)
- [INS protein co-treated with Dexamethasone co-treated with 1-Methyl-3-isobutylxanthine co-treated with Indomethacin co-treated with the compound] results in increased expression of PLEKHF1 mRNA (PMID 28628672)
- [INS protein co-treated with Dexamethasone co-treated with 1-Methyl-3-isobutylxanthine co-treated with Indomethacin co-treated with the compound] results in increased expression of PLIN2 mRNA (PMID 28628672)
- [INS protein co-treated with Dexamethasone co-treated with 1-Methyl-3-isobutylxanthine co-treated with Indomethacin co-treated with the compound] results in increased expression of PLPP6 mRNA (PMID 28628672)
- [INS protein co-treated with Dexamethasone co-treated with 1-Methyl-3-isobutylxanthine co-treated with Indomethacin co-treated with the compound] results in increased expression of PLTP mRNA (PMID 28628672)
- [INS protein co-treated with Dexamethasone co-treated with 1-Methyl-3-isobutylxanthine co-treated with Indomethacin co-treated with the compound] results in increased expression of PMEL mRNA (PMID 28628672)
- [INS protein co-treated with Dexamethasone co-treated with 1-Methyl-3-isobutylxanthine co-treated with Indomethacin co-treated with the compound] results in increased expression of POLR2J2 mRNA (PMID 28628672)
- [INS protein co-treated with Dexamethasone co-treated with 1-Methyl-3-isobutylxanthine co-treated with Indomethacin co-treated with the compound] results in increased expression of PPIC mRNA (PMID 28628672)
- [INS protein co-treated with Dexamethasone co-treated with 1-Methyl-3-isobutylxanthine co-treated with Indomethacin co-treated with the compound] results in increased expression of PPP1R3B mRNA (PMID 28628672)
- [INS protein co-treated with Dexamethasone co-treated with 1-Methyl-3-isobutylxanthine co-treated with Indomethacin co-treated with the compound] results in increased expression of PPP3R1 mRNA (PMID 28628672)
- [INS protein co-treated with Dexamethasone co-treated with 1-Methyl-3-isobutylxanthine co-treated with Indomethacin co-treated with the compound] results in increased expression of PREB mRNA (PMID 28628672)
- [INS protein co-treated with Dexamethasone co-treated with 1-Methyl-3-isobutylxanthine co-treated with Indomethacin co-treated with the compound] results in increased expression of PRIM2 mRNA (PMID 28628672)
- [INS protein co-treated with Dexamethasone co-treated with 1-Methyl-3-isobutylxanthine co-treated with Indomethacin co-treated with the compound] results in increased expression of PRKG1 mRNA (PMID 28628672)
- [INS protein co-treated with Dexamethasone co-treated with 1-Methyl-3-isobutylxanthine co-treated with Indomethacin co-treated with the compound] results in increased expression of PSMA2 mRNA (PMID 28628672)
- [INS protein co-treated with Dexamethasone co-treated with 1-Methyl-3-isobutylxanthine co-treated with Indomethacin co-treated with the compound] results in increased expression of PTCH1 mRNA (PMID 28628672)
- [INS protein co-treated with Dexamethasone co-treated with 1-Methyl-3-isobutylxanthine co-treated with Indomethacin co-treated with the compound] results in increased expression of PTGIR mRNA (PMID 28628672)
- [INS protein co-treated with Dexamethasone co-treated with 1-Methyl-3-isobutylxanthine co-treated with Indomethacin co-treated with the compound] results in increased expression of PTP4A1 mRNA (PMID 28628672)
- [INS protein co-treated with Dexamethasone co-treated with 1-Methyl-3-isobutylxanthine co-treated with Indomethacin co-treated with the compound] results in increased expression of PTPMT1 mRNA (PMID 28628672)
- [INS protein co-treated with Dexamethasone co-treated with 1-Methyl-3-isobutylxanthine co-treated with Indomethacin co-treated with the compound] results in increased expression of RAB18 mRNA (PMID 28628672)
- [INS protein co-treated with Dexamethasone co-treated with 1-Methyl-3-isobutylxanthine co-treated with Indomethacin co-treated with the compound] results in increased expression of RAB5B mRNA (PMID 28628672)
- [INS protein co-treated with Dexamethasone co-treated with 1-Methyl-3-isobutylxanthine co-treated with Indomethacin co-treated with the compound] results in increased expression of RAD54B mRNA (PMID 28628672)
- [INS protein co-treated with Dexamethasone co-treated with 1-Methyl-3-isobutylxanthine co-treated with Indomethacin co-treated with the compound] results in increased expression of RALA mRNA (PMID 28628672)
- [INS protein co-treated with Dexamethasone co-treated with 1-Methyl-3-isobutylxanthine co-treated with Indomethacin co-treated with the compound] results in increased expression of RALBP1 mRNA (PMID 28628672)
- [INS protein co-treated with Dexamethasone co-treated with 1-Methyl-3-isobutylxanthine co-treated with Indomethacin co-treated with the compound] results in increased expression of RBM4B mRNA (PMID 28628672)
- [INS protein co-treated with Dexamethasone co-treated with 1-Methyl-3-isobutylxanthine co-treated with Indomethacin co-treated with the compound] results in increased expression of RBPMS mRNA (PMID 28628672)
- [INS protein co-treated with Dexamethasone co-treated with 1-Methyl-3-isobutylxanthine co-treated with Indomethacin co-treated with the compound] results in increased expression of RCOR3 mRNA (PMID 28628672)
- [INS protein co-treated with Dexamethasone co-treated with 1-Methyl-3-isobutylxanthine co-treated with Indomethacin co-treated with the compound] results in increased expression of RENBP mRNA (PMID 28628672)
- [INS protein co-treated with Dexamethasone co-treated with 1-Methyl-3-isobutylxanthine co-treated with Indomethacin co-treated with the compound] results in increased expression of RFK mRNA (PMID 28628672)
- [INS protein co-treated with Dexamethasone co-treated with 1-Methyl-3-isobutylxanthine co-treated with Indomethacin co-treated with the compound] results in increased expression of RNF130 mRNA (PMID 28628672)
- [INS protein co-treated with Dexamethasone co-treated with 1-Methyl-3-isobutylxanthine co-treated with Indomethacin co-treated with the compound] results in increased expression of RNLS mRNA (PMID 28628672)
- [INS protein co-treated with Dexamethasone co-treated with 1-Methyl-3-isobutylxanthine co-treated with Indomethacin co-treated with the compound] results in increased expression of ROR1 mRNA (PMID 28628672)
- [INS protein co-treated with Dexamethasone co-treated with 1-Methyl-3-isobutylxanthine co-treated with Indomethacin co-treated with the compound] results in increased expression of RPF2 mRNA (PMID 28628672)
- [INS protein co-treated with Dexamethasone co-treated with 1-Methyl-3-isobutylxanthine co-treated with Indomethacin co-treated with the compound] results in increased expression of RPS6KA4 mRNA (PMID 28628672)
- [INS protein co-treated with Dexamethasone co-treated with 1-Methyl-3-isobutylxanthine co-treated with Indomethacin co-treated with the compound] results in increased expression of RSL24D1 mRNA (PMID 28628672)
- [INS protein co-treated with Dexamethasone co-treated with 1-Methyl-3-isobutylxanthine co-treated with Indomethacin co-treated with the compound] results in increased expression of RWDD3 mRNA (PMID 28628672)
- [INS protein co-treated with Dexamethasone co-treated with 1-Methyl-3-isobutylxanthine co-treated with Indomethacin co-treated with the compound] results in increased expression of SAMD9 mRNA (PMID 28628672)
- [INS protein co-treated with Dexamethasone co-treated with 1-Methyl-3-isobutylxanthine co-treated with Indomethacin co-treated with the compound] results in increased expression of SCGN mRNA (PMID 28628672)
- [INS protein co-treated with Dexamethasone co-treated with 1-Methyl-3-isobutylxanthine co-treated with Indomethacin co-treated with the compound] results in increased expression of SDC4 mRNA (PMID 28628672)
- [INS protein co-treated with Dexamethasone co-treated with 1-Methyl-3-isobutylxanthine co-treated with Indomethacin co-treated with the compound] results in increased expression of SDF2L1 mRNA (PMID 28628672)
- [INS protein co-treated with Dexamethasone co-treated with 1-Methyl-3-isobutylxanthine co-treated with Indomethacin co-treated with the compound] results in increased expression of SEC11C mRNA (PMID 28628672)
- [INS protein co-treated with Dexamethasone co-treated with 1-Methyl-3-isobutylxanthine co-treated with Indomethacin co-treated with the compound] results in increased expression of SEMA4F mRNA (PMID 28628672)
- [INS protein co-treated with Dexamethasone co-treated with 1-Methyl-3-isobutylxanthine co-treated with Indomethacin co-treated with the compound] results in increased expression of SERPINA3 mRNA (PMID 28628672)
- [INS protein co-treated with Dexamethasone co-treated with 1-Methyl-3-isobutylxanthine co-treated with Indomethacin co-treated with the compound] results in increased expression of SKA2 mRNA (PMID 28628672)
- [INS protein co-treated with Dexamethasone co-treated with 1-Methyl-3-isobutylxanthine co-treated with Indomethacin co-treated with the compound] results in increased expression of SLC25A1 mRNA (PMID 28628672)
- [INS protein co-treated with Dexamethasone co-treated with 1-Methyl-3-isobutylxanthine co-treated with Indomethacin co-treated with the compound] results in increased expression of SLC27A3 mRNA (PMID 28628672)
- [INS protein co-treated with Dexamethasone co-treated with 1-Methyl-3-isobutylxanthine co-treated with Indomethacin co-treated with the compound] results in increased expression of SLC29A3 mRNA (PMID 28628672)
- [INS protein co-treated with Dexamethasone co-treated with 1-Methyl-3-isobutylxanthine co-treated with Indomethacin co-treated with the compound] results in increased expression of SLC2A14 mRNA (PMID 28628672)
- [INS protein co-treated with Dexamethasone co-treated with 1-Methyl-3-isobutylxanthine co-treated with Indomethacin co-treated with the compound] results in increased expression of SLC41A3 mRNA (PMID 28628672)
- [INS protein co-treated with Dexamethasone co-treated with 1-Methyl-3-isobutylxanthine co-treated with Indomethacin co-treated with the compound] results in increased expression of SLC66A3 mRNA (PMID 28628672)
- [INS protein co-treated with Dexamethasone co-treated with 1-Methyl-3-isobutylxanthine co-treated with Indomethacin co-treated with the compound] results in increased expression of SMAD1 mRNA (PMID 28628672)
- [INS protein co-treated with Dexamethasone co-treated with 1-Methyl-3-isobutylxanthine co-treated with Indomethacin co-treated with the compound] results in increased expression of SMARCA2 mRNA (PMID 28628672)
- [INS protein co-treated with Dexamethasone co-treated with 1-Methyl-3-isobutylxanthine co-treated with Indomethacin co-treated with the compound] results in increased expression of SMIM7 mRNA (PMID 28628672)
- [INS protein co-treated with Dexamethasone co-treated with 1-Methyl-3-isobutylxanthine co-treated with Indomethacin co-treated with the compound] results in increased expression of SMOC2 mRNA (PMID 28628672)
- [INS protein co-treated with Dexamethasone co-treated with 1-Methyl-3-isobutylxanthine co-treated with Indomethacin co-treated with the compound] results in increased expression of SNAPC5 mRNA (PMID 28628672)
- [INS protein co-treated with Dexamethasone co-treated with 1-Methyl-3-isobutylxanthine co-treated with Indomethacin co-treated with the compound] results in increased expression of SNRNP40 mRNA (PMID 28628672)
- [INS protein co-treated with Dexamethasone co-treated with 1-Methyl-3-isobutylxanthine co-treated with Indomethacin co-treated with the compound] results in increased expression of SNRPE mRNA (PMID 28628672)
- [INS protein co-treated with Dexamethasone co-treated with 1-Methyl-3-isobutylxanthine co-treated with Indomethacin co-treated with the compound] results in increased expression of SNRPG mRNA (PMID 28628672)
- [INS protein co-treated with Dexamethasone co-treated with 1-Methyl-3-isobutylxanthine co-treated with Indomethacin co-treated with the compound] results in increased expression of SNRPGP10 mRNA (PMID 28628672)
- [INS protein co-treated with Dexamethasone co-treated with 1-Methyl-3-isobutylxanthine co-treated with Indomethacin co-treated with the compound] results in increased expression of SNX2 mRNA (PMID 28628672)
- [INS protein co-treated with Dexamethasone co-treated with 1-Methyl-3-isobutylxanthine co-treated with Indomethacin co-treated with the compound] results in increased expression of SOX4 mRNA (PMID 28628672)
- [INS protein co-treated with Dexamethasone co-treated with 1-Methyl-3-isobutylxanthine co-treated with Indomethacin co-treated with the compound] results in increased expression of SPAG4 mRNA (PMID 28628672)
- [INS protein co-treated with Dexamethasone co-treated with 1-Methyl-3-isobutylxanthine co-treated with Indomethacin co-treated with the compound] results in increased expression of SPMIP6 mRNA (PMID 28628672)
- [INS protein co-treated with Dexamethasone co-treated with 1-Methyl-3-isobutylxanthine co-treated with Indomethacin co-treated with the compound] results in increased expression of SPRY1 mRNA (PMID 28628672)
- [INS protein co-treated with Dexamethasone co-treated with 1-Methyl-3-isobutylxanthine co-treated with Indomethacin co-treated with the compound] results in increased expression of SQLE mRNA (PMID 28628672)
- [INS protein co-treated with Dexamethasone co-treated with 1-Methyl-3-isobutylxanthine co-treated with Indomethacin co-treated with the compound] results in increased expression of SQSTM1 mRNA (PMID 28628672)
- [INS protein co-treated with Dexamethasone co-treated with 1-Methyl-3-isobutylxanthine co-treated with Indomethacin co-treated with the compound] results in increased expression of SSBP3 mRNA (PMID 28628672)
- [INS protein co-treated with Dexamethasone co-treated with 1-Methyl-3-isobutylxanthine co-treated with Indomethacin co-treated with the compound] results in increased expression of SSPN mRNA (PMID 28628672)
- [INS protein co-treated with Dexamethasone co-treated with 1-Methyl-3-isobutylxanthine co-treated with Indomethacin co-treated with the compound] results in increased expression of ST20-AS1 mRNA (PMID 28628672)
- [INS protein co-treated with Dexamethasone co-treated with 1-Methyl-3-isobutylxanthine co-treated with Indomethacin co-treated with the compound] results in increased expression of STARD5 mRNA (PMID 28628672)
- [INS protein co-treated with Dexamethasone co-treated with 1-Methyl-3-isobutylxanthine co-treated with Indomethacin co-treated with the compound] results in increased expression of STAU2 mRNA (PMID 28628672)
- [INS protein co-treated with Dexamethasone co-treated with 1-Methyl-3-isobutylxanthine co-treated with Indomethacin co-treated with the compound] results in increased expression of STEEP1 mRNA (PMID 28628672)
- [INS protein co-treated with Dexamethasone co-treated with 1-Methyl-3-isobutylxanthine co-treated with Indomethacin co-treated with the compound] results in increased expression of STX8 mRNA (PMID 28628672)
- [INS protein co-treated with Dexamethasone co-treated with 1-Methyl-3-isobutylxanthine co-treated with Indomethacin co-treated with the compound] results in increased expression of SUB1 mRNA (PMID 28628672)
- [INS protein co-treated with Dexamethasone co-treated with 1-Methyl-3-isobutylxanthine co-treated with Indomethacin co-treated with the compound] results in increased expression of SUMO1P3 mRNA (PMID 28628672)
- [INS protein co-treated with Dexamethasone co-treated with 1-Methyl-3-isobutylxanthine co-treated with Indomethacin co-treated with the compound] results in increased expression of SYCP1 mRNA (PMID 28628672)
- [INS protein co-treated with Dexamethasone co-treated with 1-Methyl-3-isobutylxanthine co-treated with Indomethacin co-treated with the compound] results in increased expression of SYNM mRNA (PMID 28628672)
- [INS protein co-treated with Dexamethasone co-treated with 1-Methyl-3-isobutylxanthine co-treated with Indomethacin co-treated with the compound] results in increased expression of TAF11 mRNA (PMID 28628672)
- [INS protein co-treated with Dexamethasone co-treated with 1-Methyl-3-isobutylxanthine co-treated with Indomethacin co-treated with the compound] results in increased expression of TAF13 mRNA (PMID 28628672)
- [INS protein co-treated with Dexamethasone co-treated with 1-Methyl-3-isobutylxanthine co-treated with Indomethacin co-treated with the compound] results in increased expression of TAOK2 mRNA (PMID 28628672)
- [INS protein co-treated with Dexamethasone co-treated with 1-Methyl-3-isobutylxanthine co-treated with Indomethacin co-treated with the compound] results in increased expression of TBC1D9 mRNA (PMID 28628672)
- [INS protein co-treated with Dexamethasone co-treated with 1-Methyl-3-isobutylxanthine co-treated with Indomethacin co-treated with the compound] results in increased expression of TFCP2 mRNA (PMID 28628672)
- [INS protein co-treated with Dexamethasone co-treated with 1-Methyl-3-isobutylxanthine co-treated with Indomethacin co-treated with the compound] results in increased expression of THAP3 mRNA (PMID 28628672)
- [INS protein co-treated with Dexamethasone co-treated with 1-Methyl-3-isobutylxanthine co-treated with Indomethacin co-treated with the compound] results in increased expression of THOC7 mRNA (PMID 28628672)
- [INS protein co-treated with Dexamethasone co-treated with 1-Methyl-3-isobutylxanthine co-treated with Indomethacin co-treated with the compound] results in increased expression of THRA mRNA (PMID 28628672)
- [INS protein co-treated with Dexamethasone co-treated with 1-Methyl-3-isobutylxanthine co-treated with Indomethacin co-treated with the compound] results in increased expression of TIGD2 mRNA (PMID 28628672)
- [INS protein co-treated with Dexamethasone co-treated with 1-Methyl-3-isobutylxanthine co-treated with Indomethacin co-treated with the compound] results in increased expression of TIMM22 mRNA (PMID 28628672)
- [INS protein co-treated with Dexamethasone co-treated with 1-Methyl-3-isobutylxanthine co-treated with Indomethacin co-treated with the compound] results in increased expression of TLR3 mRNA (PMID 28628672)
- [INS protein co-treated with Dexamethasone co-treated with 1-Methyl-3-isobutylxanthine co-treated with Indomethacin co-treated with the compound] results in increased expression of TMED10 mRNA (PMID 28628672)

Compound: bisphenol S (MeSH C543008)
